ATP1A2: pathway-derived functional interactions
Reactome functional interaction network. Organism: Homo sapiens.

ATP1A2 is functionally linked, without direction, to [same complex, same reaction] ATP1B1, ATP1B2, ATP1B3, FXYD1, FXYD2, FXYD3, FXYD4, FXYD6, FXYD7.
ATP1A2 is functionally linked, without direction, to [same reaction] ATP1A1, ATP1A3, ATP1A4.